Pathway figure: Investigating the Therapeutic Mechanisms of Honeysuckle (China) in Sepsis Through Network Pharmacology and Experimental Validation
Paper: Investigating the Therapeutic Mechanisms of Honeysuckle (China) in Sepsis Through Network Pharmacology and Experimental Validation. Pingping Liu, et al. Infect Drug Resist. 2025;18(NA). PMC12235022, F7
Candidate Homo sapiens genes, from OCR of the figure and alias matching: TLR2, TLR6, TOLLIP, MYD88, FADD, TIRAP, LBP, CD14, TLR4, CD40, CD80, CD86, TRAF6, IRF7, CTSK, IRF3, TYK2, STAT2

Caption: TLR signaling pathways by which honeysuckle protects against sepsis
